Increase plasma Ang II
Key event 1743, AOP-Wiki

Level of organisation: Tissue
Upstream events: Induced dysregulation of ACE2
Downstream events: Increased Ang II type 1 receptor (AT1R)

Part of:
- Inhibition of Angiotensin-converting enzyme 2 leading to liver fibrosis (AOP 383, as key event)